conjugal transfer pilus assembly protein TraF
KEGG ortholog K12057
Symbol: traF

[Functional classification]
* KEGG Orthology (KO) > Brite Hierarchies > Protein families: signaling and cellular processes > Secretion system
* Secretion system > Type IV secretion system > Conjugal transfer pilus assembly protein

[Cross-references]
* TC: 3.A.7.11.1

[References]
* Hamilton HL et al. Neisseria gonorrhoeae secretes chromosomal DNA via a novel type IV secretion system. Mol Microbiol 55:1704-21 (2005) doi:10.1111/j.1365-2958.2005.04521.x
